Organism: Mus musculus
Source: miRTarBase
Content: experimentally tested microRNA to target interactions; genes are those of the organism named

Weak evidence from HITS-CLIP聽, PMID 24038734 (1):
- Tgfbr3 (transforming growth factor, beta receptor III)

microRNA: hsa-miR-6507-5p
